MNXR193642: reaction in the MetaNetX namespace

Reaction: 2 acetyl-CoA (MNXM1104266) + alpha-Neu5Ac-(2->6)-beta-D-Gal-(1->6)-beta-D-Glcl-(1->3)-beta-D-Gal-(1->3)-alpha-D-GalNAc-PP-Und (MNXM1132707) = alpha-Neu5,7,9Ac3-(2->6)-beta-D-Gal-(1->6)-beta-D-Glcl-(1->3)-beta-D-Gal-(1->3)-alpha-D-GalNAc-PP-Und (MNXM1132708) + 2 CoA (MNXM727276)
Mass and charge balanced.
EC numbers: 2.3.1

The same reaction in each source database:
- MetaCyc RXN-22082: 2 acetyl-CoA + alpha-Neu5Ac-(2->6)-beta-D-Gal-(1->6)-beta-D-Glcl-(1->3)-beta-D-Gal-(1->3)-alpha-D-GalNAc-PP-Und => alpha-Neu5,7,9Ac3-(2->6)-beta-D-Gal-(1->6)-beta-D-Glcl-(1->3)-beta-D-Gal-(1->3)-alpha-D-GalNAc-PP-Und + 2 coenzyme A
